A compound

Properties:
  Formula: C30H48O3
  Exact mass: 456.3603
  Mol weight: 456.70

Classification:
  Lipids > PR  Prenol lipids > PR01 Isoprenoids > PR0106 C30 isoprenoids (triterpenes) > PR010618 Taraxastane, ursane and bauerane triterpenoids
  Phytochemical compounds > Terpenoids > Triterpenoids (C30) > Ursanes

The compound described above: Ursolic acid
KEGG compound C08988

Cross-references:
  CAS: 77-52-1
  PubChem: 11180
  ChEBI: 9908
  LIPIDMAPS: LMPR0106180007
  KNApSAcK: C00003558
  PDB-CCD: 6Q5[PDBj]
  J-GLOBAL: J4.206D
